Curated chemical-gene interactions, Comparative Toxicogenomics Database
Organism: organism not stated

Interactions in context:
- CFTR protein affects the transport of the compound (PMID 12172647, 15265695, 15657297)
- CFTR protein results in increased transport of the compound (PMID 8397274)
- [KCNQ1 protein binds to KCNE3 protein] which results in increased secretion of the compound (PMID 16055675)
- SLN protein affects the transport of the compound (PMID 19917222)

Compound: Chlorides (MeSH D002712)
